Left side:
- 1,2-ditetradecanoyl-sn-glycero-3-phosphocholine [1,2-di-O-myristoyl-sn-glycero-3-phosphocholine]: CHEBI:45240; formula C36H72NO8P, charge 0; SMILES CCCCCCCCCCCCCC(=O)OC[C@H](COP(=O)([O-])OCC[N+](C)(C)C)OC(=O)CCCCCCCCCCCCC
- H2O [water]: CHEBI:15377; formula H2O, charge 0; SMILES O
Right side:
- 1-tetradecanoyl-sn-glycero-3-phosphocholine [1-myristoyl-sn-glycero-3-phosphocholine]: CHEBI:64489; formula C22H46NO7P, charge 0; SMILES CCCCCCCCCCCCCC(=O)OC[C@@H](O)COP(=O)([O-])OCC[N+](C)(C)C
- tetradecanoate: CHEBI:30807; formula C14H27O2, charge -1; SMILES CCCCCCCCCCCCCC(=O)[O-]
- H(+) [hydron]: CHEBI:15378; formula H, charge 1; SMILES [H+]
Reaction SMILES (left to right): CCCCCCCCCCCCCC(=O)OC[C@H](COP(=O)([O-])OCC[N+](C)(C)C)OC(=O)CCCCCCCCCCCCC.[H]O[H]>>[H][C@@](O)(COC(=O)CCCCCCCCCCCCC)COP(=O)([O-])OCC[N+](C)(C)C.CCCCCCCCCCCCCC(=O)[O-].[H+]
Status: approved, chemically balanced.

Enzymes curated in Swiss-Prot (12 proteins, 9 organisms):
- Homo sapiens (Human): PLA2G1B, Phospholipase A2 (P04054; experimental; PMID:17603006); ABHD3, Phospholipase ABHD3 (Q8WU67; physiological direction left-to-right; by similarity)
- Mus musculus (Mouse): Abhd3, Phospholipase ABHD3 (Q91ZH7; physiological direction left-to-right; experimental; PMID:21926997); Pla2g1b, Phospholipase A2 (Q9Z0Y2; by similarity)
- Bos taurus (Bovine): PLA2G1B, Phospholipase A2 (P00593; by similarity); ABHD3, Phospholipase ABHD3 (Q0VC00; physiological direction left-to-right; by similarity)
- Canis lupus familiaris (Dog) (Canis familiaris): PLA2G1B, Phospholipase A2 (P06596; by similarity)
- Cavia porcellus (Guinea pig): PLA2G1B, Phospholipase A2 (P43434; by similarity)
- Equus caballus (Horse): PLA2G1B, Phospholipase A2 (P00594; by similarity)
- Oryctolagus cuniculus (Rabbit): PLA2G1B, Phospholipase A2 (Q7M334; by similarity)
- Ovis aries (Sheep): PLA2G1B, Phospholipase A2 (P14419; by similarity)
- Rattus norvegicus (Rat): Pla2g1b, Phospholipase A2 (P04055; by similarity)

Literature: PMID:21926997

These participants make up RHEA:54456: 1,2-ditetradecanoyl-sn-glycero-3-phosphocholine + H2O = 1-tetradecanoyl-sn-glycero-3-phosphocholine + tetradecanoate + H(+)
